Target: HMG20A
Organism: Homo sapiens
Identifier: Q9NP66
Protein name: High mobility group protein 20A

Regulation collected from pathway and interaction resources:
AR (Androgen receptor) regulates transcription of HMG20A [HTRIdb; PMID 20610535]
Binding partners, no direction known: BRAP [BioGRID, HINT, Lit-BM-17; PMID 23707952, 25820252]; CCNK [HPRD, SPIKE; PMID 16189514, 16713569]; DTNB [HINT, HPRD, HuRI, IntAct, SPIKE; PMID 20530487, 16189514, 25416956, 32296183]; HMG20A [HINT, HPRD, HuRI, IntAct; PMID 22570500, 16189514, 20211142, 25416956, 32296183]; HMG20B [HINT, HuRI, IntAct; PMID 22570500, 26496610, 33961781, 32296183]; HPCAL1 [HPRD, IntAct, SPIKE; PMID 16189514, 25416956, 16713569]; MAGOHB [HPRD, HuRI, IntAct, SPIKE; PMID 16189514, 32296183]; RBM7 [HPRD, SPIKE; PMID 16189514]; RPP30 [HuRI, IntAct; PMID 25416956, 31515488, 32296183]; SCNM1 [HuRI, IntAct; PMID 25416956, 31515488, 32296183]; SMAD4 [HPRD, SPIKE; PMID 15231748, 16189514]; SYTL4 [HuRI, IntAct; PMID 25416956, 31515488, 32296183]; TESC [HPRD, InnateDB, SPIKE; PMID 16189514, 17145710]

Intercellular roles and location: intracellular